ACVR1
Organism: Homo sapiens
Modification: phosphorylation
Protein name: Activin receptor type-1

Substrates and sites (the sources may list a subunit or partner of the modifying enzyme):
SMAD1: Ser462 [HPRD, KEA, PhosphoSite, phosphoELM; PMID 10085121, 9136927, 9335504, 9748228]; Ser463 [BEL-Large-Corpus, HPRD, KEA, PhosphoSite, SIGNOR, phosphoELM; PMID 10085121, 19651622, 9136927, 9748228, 9335504, 11792802]; Ser465 [HPRD, KEA, PhosphoSite, SIGNOR, phosphoELM; PMID 10085121, 19651622, 9136927, 9748228]